Pathway figure: BM-MSC modulates inflammation response through mTORC1-p70S6K/mTORC2-Akt Signal Pathway
Paper: Mesenchymal stem cells in alleviating sepsis-induced mice cardiac dysfunction via inhibition of mTORC1-p70S6K signal pathway. Wei Huang, et al. Cell Death Discov. 2017;3:16097. PMC5327616, F9
Possible Homo sapiens genes, matched automatically to the figure's text: TLR4, MSC, STAT3, MLST8, MTOR, RICTOR, CASP3, IL1B

Caption: BM-MSC modulates inflammation response through mTORC1-p70S6K/mTORC2-Akt Signal Pathway. MSC modulated the level of proinflammatory cytokines. Meanwhile, the anti-inflammatory cytokine IL-10 also decreased in Raptor overexpression group. Engrafted BM-MSCs promoted the activation of mTORC1/mTORC2 and their respective downstream signaling pathways, namely, p70S6K and Akt. mTORC1-p70S6K axis exhibits a proinflammatory property, as mTORC1-p70S6K activation by endotoxin contributes to cytokine upregulation as a consequence of lethal inflammation.42,43 The functional component of mTORC2, leads to the activation of Akt, which could modulate cellular activation, inflammatory response, and apoptosis,44,45 and down regulates the downstream apoptosis-related protein caspase-3. Intriguingly, a delicate balance of mTORC1/mTORC2 may exist, as the total activation of mTOR is stable along with the up- and downregulation of Raptor/Rictor.
